# PaaR regulon

Organism: Verminephrobacter eiseniae EF01-2
Source: RegPrecise 3
Regulator type: Transcription factor
Regulation mode: repressor
Size: 12 genes in 1 operons
Method: comparative genomics reconstruction; positions are relative to the first gene's start codon

Regulated operons:
- paaF-paaY-paaK-paaA-paaB-paaC-paaD-paaE-paaR-livK-livH-livM. Site: ATCTACCGCACGGTCGGTCAAT at -102 (score 5.5). Genes: paaF (Veis_3942): Enoyl-CoA hydratase (EC 4.2.1.17); paaY (Veis_3943): thioesterase superfamily protein; paaK (Veis_3944): Phenylacetate-coenzyme A ligase (EC 6.2.1.30); paaA (Veis_3945): Phenylacetate-CoA oxygenase, PaaA subunit; paaB (Veis_3946): Phenylacetate-CoA oxygenase, PaaB subunit; paaC (Veis_3947): Phenylacetate-CoA oxygenase, PaaC subunit; paaD (Veis_3948): Phenylacetate-CoA oxygenase, PaaD subunit; paaE (Veis_3949): Probable phenylacetic acid degradation NADH oxidoreductase paaE (EC 1.-.-.-); paaR (Veis_3950): Transcriptional regulator of phenylacetic acid degradation, TetR family; livK (Veis_3951): Putative branched-chain amino acid ABC transporter, substrate-binding component; livH (Veis_3952): Putative branched-chain amino acid ABC transporter, permease component; livM (Veis_3953): Putative branched-chain amino acid ABC transporter, ATPase component.

Biological process: Phenylacetic acid degradation
Effector: Phenylacetyl-CoA
Regulator family: TetR
Regulator locus tag: Veis_3950
Regulog: PaaR - Comamonadaceae
